IDP(in) + CTP(out) = IDP(out) + CTP(in)
Rhea reaction RHEA:73643

Left side:
- IDP [IDP(3−)] (inside): CHEBI:58280; formula C10H11N4O11P2, charge -3; SMILES O=c1[nH]cnc2c1ncn2[C@@H]1O[C@H](COP(=O)([O-])OP(=O)([O-])[O-])[C@@H](O)[C@H]1O
- CTP [CTP(4−)] (outside): CHEBI:37563; formula C9H12N3O14P3, charge -4; SMILES Nc1ccn([C@@H]2O[C@H](COP(=O)([O-])OP(=O)([O-])OP(=O)([O-])[O-])[C@@H](O)[C@H]2O)c(=O)n1
Right side:
- IDP [IDP(3−)] (outside): CHEBI:58280; formula C10H11N4O11P2, charge -3; SMILES O=c1[nH]cnc2c1ncn2[C@@H]1O[C@H](COP(=O)([O-])OP(=O)([O-])[O-])[C@@H](O)[C@H]1O
- CTP [CTP(4−)] (inside): CHEBI:37563; formula C9H12N3O14P3, charge -4; SMILES Nc1ccn([C@@H]2O[C@H](COP(=O)([O-])OP(=O)([O-])OP(=O)([O-])[O-])[C@@H](O)[C@H]2O)c(=O)n1
Reaction SMILES (left to right): O=C1NC=NC2=C1N=CN2[C@@H]1O[C@H](COP(=O)([O-])OP(=O)([O-])[O-])[C@@H](O)[C@H]1O.NC1=NC(=O)N([C@@H]2O[C@H](COP(=O)([O-])OP(=O)([O-])OP(=O)([O-])[O-])[C@@H](O)[C@H]2O)C=C1>>O=C1NC=NC2=C1N=CN2[C@@H]1O[C@H](COP(=O)([O-])OP(=O)([O-])[O-])[C@@H](O)[C@H]1O.NC1=NC(=O)N([C@@H]2O[C@H](COP(=O)([O-])OP(=O)([O-])OP(=O)([O-])[O-])[C@@H](O)[C@H]2O)C=C1
Status: approved, transport across a membrane, chemically balanced.

Enzymes curated in Swiss-Prot (2 proteins, 2 organisms):
- Homo sapiens (Human): SLC25A36, Solute carrier family 25 member 36 (Q96CQ1; experimental; PMID:25320081)
- Mus musculus (Mouse): Slc25a36, Solute carrier family 25 member 36 (Q922G0; by similarity)

Literature: PMID:25320081
